Reaction: Glycochenodeoxycholic acid 3-sulfate [side 1] + H(+) [side 2] + ADP [side 2] + phosphate [side 2] = Glycochenodeoxycholic acid 3-sulfate [side 2] + ATP [side 2] + H2O [side 2]
Mass and charge balanced. Transport between compartments.
Compounds:
- Glycochenodeoxycholic acid 3-sulfate (MNXM1092998; biggM:gcdca3s)
- H(+) (MNXM1; mnx:PROTON), H, charge 1, SMILES [H+]
- ADP (MNXM40333; chebi:456216), C10H12N5O10P2, charge -3, SMILES NC1=NC=NC2=C1N=CN2[C@@H]1O[C@H](COP(=O)([O-])OP(=O)([O-])[O-])[C@@H](O)[C@H]1O
- phosphate (MNXM9; chebi:43474), HO4P, charge -2, SMILES [H]OP(=O)([O-])[O-]
- ATP (MNXM3; chebi:30616), C10H12N5O13P3, charge -4, SMILES NC1=NC=NC2=C1N=CN2[C@@H]1O[C@H](COP(=O)([O-])OP(=O)([O-])OP(=O)([O-])[O-])[C@@H](O)[C@H]1O
- H2O (WATER; mnx:WATER), H2O, charge 0, SMILES [H]O[H]

The same reaction in each source database:
- BiGG: ADP C10H12N5O10P2 [cytosol] + H+ [cytosol] + Phosphate [cytosol] + Glycochenodeoxycholic acid 3-sulfate [extracellular] = ATP C10H12N5O13P3 [cytosol] + H2O H2O [cytosol] + Glycochenodeoxycholic acid 3-sulfate [cytosol]

Names: Glycochenodeoxycholic acid 3-sulfate ABC bile acid transporter

Source identifiers: BiGG GCDCA3Sabc
MetaNetX MNXR157529
